Relations of Homo sapiens FCGR2C in PhosphoSitePlus, through Pathway Commons

FCGR2C has its phosphorylation controlled by BLK [PMID 8756631, 16946300, 17360941, 18083107, 21403953]; LYN [PMID 8756631, 16946300, 17360941, 18083107, 21403953]; SYK [PMID 8756631, 16946300, 17360941, 18083107, 21403953].